OR5AP2 (Homo sapiens): relations recorded in Comparative Toxicogenomics Database
Gene-to-gene relations here were derived automatically, often by joining two papers through a shared chemical. They need not mean that one gene acts on the other.

OR5AP2 is affected by CGP 52608 [PMID 28238834].
OR5AP2 is in a complex with RORA.